Compound: alpha-L-Fucoside
KEGG compound C02475

Properties
  Formula: C6H11O5R

Reactions
  alpha-L-Fucoside + H2O <=> Alcohol + L-Fucose (R03162, EC 3.2.1.51)

Comment
  Generic compound in reaction hierarchy

Cross-references
  PubChem: 5490
  ChEBI: 28349
